Pathway figure: Signaling cascades in the failing heart and emerging therapeutic strategies
Paper: Signaling cascades in the failing heart and emerging therapeutic strategies. Xin He, et al. Signal Transduct Target Ther. 2022;7:134. PMC9035186, F3
Candidate Homo sapiens genes, from OCR of the figure and alias matching: FADD, XIAP, ARC
Candidate Mus musculus genes, from OCR of the figure and alias matching: cac, Fadd, pr, Xiap, Arc

Caption: Non-programmed and programmed cardiomyocyte death in failing heart. Cardiomyocyte death contribute to loss of myocardium, especially after ischemia injury. Different types of programmed cell death are controlled by their specific signaling pathway. Modulating programmed cell death by targeting their signaling pathway can attenuate cardiac dysfunction after ischemia injury. BAX: BCL-2-associated X protein; BAK: BCL2-antagonist/killer 1; cty C: Cytochrome C; FADD: Fas associated death domain; FasL: Fas ligand; TNF-α: tumor necrosis factor α; TRAIL: TNF-related apoptosis inducing ligand; IAP, Inhibitor of apoptosis; ARC: Apoptosis repressor with caspase recruitment domain; mPTP: mitochondrial permeability transition pore; TNFR: TNF receptor; TRADD: TNFR1-associated death domain; RIPK1: serine/threonine kinases receptor interacting protein kinase 1; MLKL: mixed lineage kinase-like domain; DAMPs: damage-associated molecular patterns; GSDMD: gasdermin D; PNS: perinuclear space; Atg5: Autophagy related 5; Atg3: Autophagy related 3; Tfr: transferrin receptor; TTP: tristetraprolin; GPX4: glutathione peroxidase 4; GSH: glutathione
